MNXR173088: D-glucose:oxygen 2-oxidoreductase

Reaction: 2-Dehydro-D-glucose + H2O2 = alpha-D-glucose + O2
Mass and charge balanced.
Compounds:
- 2-Dehydro-D-glucose (MNXM1104378; keggC:C02779), C6H10O6, charge 0, SMILES O=C1[C@H](O)O[C@H](CO)[C@@H](O)[C@@H]1O
- H2O2 (MNXM732620; chebi:16240), H2O2, charge 0, SMILES [H]OO[H]
- alpha-D-glucose (MNXM1105027; chebi:17925), C6H12O6, charge 0, SMILES OC[C@H]1O[C@H](O)[C@H](O)[C@@H](O)[C@@H]1O
- O2 (MNXM735438; chebi:15379), O2, charge 0, SMILES O=O
EC numbers: 1.1.3.10 (pyranose oxidase)

The same reaction in each source database:
- ModelSEED rxn15028 (D-glucose:oxygen 2-oxidoreductase; R00302): O2 + alpha-D-Glucose = H2O2 + 2-Dehydro-D-glucose
